Organism: Homo sapiens
Source: PhosphoSitePlus regulatory sites

Modified sites with a known effect (12):
- S111 phosphorylation: TPEGRRTsRRKRAKV | function: molecular association, regulation | process: cell motility, induced; cell growth, induced | protein binding: EOMES (induced) | other binding: DNA (induced) | note: epithelial-mesenchymal transition (EMT), facilitated the H3K4me demethylation | PMID 27572339; 32612611
- K114 dimethylation: GRRTSRRkRAKVEYR | function: molecular association, regulation; intracellular localization | protein binding: CHD-1 (induced) | other binding: DNA (induced) | PMID 26751641
- K117 acetylation: TSRRKRAkVEYREMD | function: protein stabilization; intracellular localization | note: cytoplasmic localization | PMID 35970393
- S126 phosphorylation: EYREMDEsLANLSED | process: cell cycle regulation | note: S126 phosphorylation promotes LSD1 release from chromatin during mitosis | PMID 28344766
- S131 phosphorylation: DESLANLsEDEYYSE | function: molecular association, regulation; ubiquitination; intracellular localization | process: cell growth, induced | protein binding: RNF168 (induced) | note: recruited to sites of DNA damage, promotes the interaction between 53BP1 and RNF168 in chromatin, RNF168-dependent 53BP1 ubiquitination | PMID 25999347
- S137 phosphorylation: LSEDEYYsEEERNAK | function: molecular association, regulation; ubiquitination; intracellular localization | process: cell growth, induced | protein binding: RNF168 (induced) | note: recruited to sites of DNA damage, promotes the interaction between 53BP1 and RNF168 in chromatin, RNF168-dependent 53BP1 ubiquitination | PMID 25999347
- K226 ubiquitylation: QLWLDNPkIQLTFEA | function: protein degradation; molecular association, regulation | process: carcinogenesis, induced; transcription, altered | protein binding: RCOR1 (disrupted); CDC6 (induced) | note: disrupts LSD1 association from RCOR1/HDACs complex | PMID 34050636
- K277 ubiquitylation: IKPLPTKkTGKVIII | function: protein degradation; molecular association, regulation | process: carcinogenesis, induced; transcription, altered | protein binding: RCOR1 (disrupted); CDC6 (induced) | note: disrupts LSD1 association from RCOR1/HDACs complex | PMID 34050636
- K322 trimethylation: GRVATFRkGNYVADL | domain Amino_oxidase | function: protein stabilization; molecular association, regulation | process: cell growth, induced; transcription, altered | protein binding: RCOR1 (induced) | note: lower CDKN1A expression and  higher  SOX2  expression | PMID 26183527
- K442 ubiquitylation: VKTQEELkELLNKMV | domain Amino_oxidase | function: enzymatic activity, inhibited | process: transcription, induced; autophagy, inhibited; signaling pathway regulation | note: facilitates ERGIC1 transcription, IFNGR1 stabilization to activate IFN-gamma signaling, LSD1 and PD-1 inhibitors in treating lung cancer | PMID 37979167
- S683 phosphorylation: NLFGHVGsTTASRGE | domain Amino_oxidase | function: protein stabilization; molecular association, regulation; intracellular localization; phosphorylation | process: cell growth, induced | protein binding: USP22 (induced) | note: S687 phosphorylation by CK1 primes for GSK3B phosphorylation S683 deubiquitylation, maintaining the stemness of GSCs | PMID 27501329
- R838 dimethylation: GAMYTLPrQATPGVP | function: protein stabilization; molecular association, regulation | process: cell motility, induced | protein binding: USP7 (induced) | note: USP1 deubiquitinates and stabilizes LSD1, cell migration and invasion, CARM1 and USP7 regulate E-cadherin and vimentin expression | PMID 31833203

Protein: KDM1A (lysine demethylase 1A)
Protein type: DEMETHYLASE; Demethylase; EC 1.-.-.-; Nuclear receptor co-regulator; Oxidoreductase; Transcription factor
UniProt: O60341
